RHEA:27666: (R)-methylmalonyl-CoA + H(+) = propanoyl-CoA + CO2

Left side:
- (R)-methylmalonyl-CoA [(R)-methylmalonyl-CoA(5−)]: CHEBI:57326; formula C25H35N7O19P3S, charge -5; SMILES C[C@H](C(=O)[O-])C(=O)SCCNC(=O)CCNC(=O)[C@H](O)C(C)(C)COP(=O)([O-])OP(=O)([O-])OC[C@H]1O[C@@H](n2cnc3c(N)ncnc32)[C@H](O)[C@@H]1OP(=O)([O-])[O-]
- H(+) [hydron]: CHEBI:15378; formula H, charge 1; SMILES [H+]
Right side:
- propanoyl-CoA [propionyl-CoA(4−)]: CHEBI:57392; formula C24H36N7O17P3S, charge -4; SMILES CCC(=O)SCCNC(=O)CCNC(=O)[C@H](O)C(C)(C)COP(=O)([O-])OP(=O)([O-])OC[C@H]1O[C@@H](n2cnc3c(N)ncnc32)[C@H](O)[C@@H]1OP(=O)([O-])[O-]
- CO2 [carbon dioxide]: CHEBI:16526; formula CO2, charge 0; SMILES O=C=O
Reaction SMILES (left to right): C[C@H](C(=O)[O-])C(=O)SCCNC(=O)CCNC(=O)[C@H](O)C(C)(C)COP(=O)([O-])OP(=O)([O-])OC[C@H]1O[C@@H](N2C=NC3=C2N=CN=C3N)[C@H](O)[C@@H]1OP(=O)([O-])[O-].[H+]>>CCC(=O)SCCNC(=O)CCNC(=O)[C@H](O)C(C)(C)COP(=O)([O-])OP(=O)([O-])OC[C@H]1O[C@@H](N2C=NC3=C2N=CN=C3N)[C@H](O)[C@@H]1OP(=O)([O-])[O-].O=C=O
Status: approved, chemically balanced.
Gene Ontology function: GO:0004492 methyl/ethyl malonyl-CoA decarboxylase activity
Cross-references: EcoCyc RXN0-310; MetaCyc RXN0-310; KEGG R05373

Enzymes curated in Swiss-Prot (1 proteins, 1 organisms):
- Escherichia coli (strain K12): scpB, Methylmalonyl-CoA decarboxylase (P52045; experimental; PMID:10769117)

Literature: PMID:10769117, PMID:10769118
